Text mining of the figure suggests these Homo sapiens genes: WDTC1, APRT, MFAP1, IMPA1, BRAP

Caption: Hypothetical pathways and potential mechanisms related to the gastrointestinal flora, muscle metabolites and meat quality changes in RPSAA Tibetan sheep. The green and red boxes indicate the down-regulation and up-regulation of metabolites, respectively; The green and red arrows indicate an increase or decrease of the meat quality index
Paper: Integrated metabolome and microbiome analysis reveals the effect of rumen-protected sulfur-containing amino acids on the meat quality of Tibetan sheep meat. JiQian Liu, et al. Front Microbiol. 2024;15(NA). PMC10883651, F8
Pathway figure: Hypothetical pathways and potential mechanisms related to the gastrointestinal flora, muscle metabolites and meat quality changes in RPSAA Tibetan sheep
